iJN1463: Transport, Outer Membrane (part 1 of 2)
Organism: Pseudomonas putida KT2440
302 reactions and 38 genes.

1. 1 3 Diaminopropane transport via diffusion  extracellular to periplasm
   1 3 Diaminopropane [extracellular space] ⇌ 1 3 Diaminopropane [periplasm]

2. 2 5 diketo D gluconate transport via diffusion  extracellular to periplasm
   2,5-diketo-D-gluconate [extracellular space] ⇌ 2,5-diketo-D-gluconate [periplasm]

3. Meso-2,6-Diaminoheptanedioate transport via diffusion (extracellular to periplasm)
   Meso-2,6-Diaminoheptanedioate [extracellular space] ⇌ Meso-2,6-Diaminoheptanedioate [periplasm]
   MetaNetX MNXR94741

4. Ketogluconate transport via diffusion  extracellular to periplasm
   2-Dehydro-D-gluconate [extracellular space] ⇌ 2-Dehydro-D-gluconate [periplasm]
   MetaNetX MNXR94791

5. DHCINM transport via diffusion  extracellular to periplasm
   3,4-Dihydroxy-trans-cinnamate [extracellular space] ⇌ 3,4-Dihydroxy-trans-cinnamate [periplasm]
   MetaNetX MNXR94832

6. 3 4 Dihydroxy L phenylalanine transport
   3,4-Dihydroxy-L-phenylalanine [extracellular space] ⇌ 3,4-Dihydroxy-L-phenylalanine [periplasm]

7. Cisaconitat transport via diffusion extracellular to periplasm
   Cis-Aconitate [extracellular space] ⇌ Cis-Aconitate [periplasm]
   Genes: opdH [PP_1419] or PP_2058
   MetaNetX MNXR95381

8. O-Acetyl-L-serine transport via diffusion (extracellular to periplasm)
   O-Acetyl-L-serine [extracellular space] ⇌ O-Acetyl-L-serine [periplasm]
   Rhea 29659, 29660; MetaNetX MNXR95416

9. Allantoin transport via diffusion (extracellular to periplasm)
   Allantoin [extracellular space] ⇌ Allantoin [periplasm]
   MetaNetX MNXR95771

10. Ampicilin transport  extracellular
   Ampicillin [extracellular space] ⇌ Ampicillin [periplasm]

11. L-arginine transport via diffusion (extracellular to periplasm)
   L-Arginine [extracellular space] ⇌ L-Arginine [periplasm]
   Genes: oprD [PP_1206]
   Rhea 32145, 32143; MetaNetX MNXR95951

12. L-asparagine transport via diffusion (extracellular to periplasm)
   L-Asparagine [extracellular space] ⇌ L-Asparagine [periplasm]
   MetaNetX MNXR96069

13. Arsenite transport via diffusion (extracellular to periplasm)
   Arsenite [extracellular space] ⇌ Arsenite [periplasm]
   MetaNetX MNXR96073

14. Arsenate transporter (extracellular to periplasm)
   Arsenate [extracellular space] ⇌ Arsenate [periplasm]
   MetaNetX MNXR96076

15. Benzoate transport via diffusion (extracellular to periplasm)
   Benzoate [extracellular space] ⇌ Benzoate [periplasm]
   Genes: nicP-I [PP_3168]
   Rhea 32812, 32813; MetaNetX MNXR96370

16. Calcium (Ca+2) transport via diffusion (extracellular to periplasm), EC 3.6.3.8
   Calcium [extracellular space] ⇌ Calcium [periplasm]
   Rhea 29671, 29674; MetaNetX MNXR96436

17. L Carnosine transport via diffusion  extracellular to periplasm
   L-Carnosine [extracellular space] ⇌ L-Carnosine [periplasm]
   Genes: opdP [PP_0883]

18. Catechol transport via diffusion  extracellular to periplasm
   Catechol [extracellular space] ⇌ Catechol [periplasm]
   MetaNetX MNXR96459

19. Cobinamide transport via ton system (extermal)
   Cobinamide [extracellular space] + H+ [periplasm] → Cobinamide [periplasm] + H+ [cytosol]
   Genes: PP_0525 and (exbB [PP_5306] and exbD [PP_5307] and tonB [PP_5308])
   MetaNetX MNXR96468

20. Cobinamide transport via ABC system (uptake, periplasm), EC 3.6.3.33
   ATP [cytosol] + Cobinamide [periplasm] + H2O [cytosol] → ADP [cytosol] + Cobinamide [cytosol] + H+ [cytosol] + Phosphate [cytosol]
   Genes: (PP_0524 and hmuV [PP_4687] and PP_4688) or (PP_0524 and PP_2417 and PP_2416)
   MetaNetX MNXR96467

21. Cob(1)alamin transport via ton system (extermal)
   Cob(I)alamin [extracellular space] + H+ [periplasm] → Cob(I)alamin [periplasm] + H+ [cytosol]
   Genes: PP_0525 and (exbB [PP_5306] and exbD [PP_5307] and tonB [PP_5308])
   MetaNetX MNXR96472

22. Cob(1)alamin transport via ABC system (periplasm), EC 3.6.3.33
   ATP [cytosol] + Cob(I)alamin [periplasm] + H2O [cytosol] → ADP [cytosol] + Cob(I)alamin [cytosol] + H+ [cytosol] + Phosphate [cytosol]
   Genes: (PP_0524 and hmuV [PP_4687] and PP_4688) or (PP_0524 and PP_2417 and PP_2416)
   MetaNetX MNXR96471

23. Cadmium (Cd+2) transport via diffusion (extracellular to periplasm)
   Cadmium [extracellular space] ⇌ Cadmium [periplasm]
   Rhea 28709, 28708; MetaNetX MNXR96499

24. Cellulose export system
   Cellulose (n=4 repeating units) [periplasm] → Cellulose (n=4 repeating units) [extracellular space]

25. L-Cysteinylglycine transport via diffusion (extracellular to periplasm)
   Cys Gly [extracellular space] ⇌ Cys Gly [periplasm]
   Genes: opdP [PP_0883]
   MetaNetX MNXR96658

26. Choline transport via diffusion (extracellular to periplasm)
   Choline [extracellular space] ⇌ Choline [periplasm]
   Rhea 32753, 32754; MetaNetX MNXR96693

27. CHOLS LPAREN ex RPAREN
   Choline sulfate [extracellular space] ⇌ Choline sulfate [periplasm]
   MetaNetX MNXR96705

28. Creatine transport via diffusion  extracellular to periplasm
   Creatine cytosol [extracellular space] ⇌ Creatine cytosol [periplasm]

29. L-carnitine transport via diffusion (extracellular to periplasm)
   L-Carnitine [extracellular space] ⇌ L-Carnitine [periplasm]
   Rhea 34962, 34960; MetaNetX MNXR96906

30. Cromite transport via diffusion  extracellular to periplasm
   Chromite [extracellular space] ⇌ Chromite [periplasm]

31. Cromate transport via diffusion (extracellular to periplasm)
   Chromate [extracellular space] ⇌ Chromate [periplasm]
   Rhea 32819, 32822; MetaNetX MNXR96914

32. Creatinine transport via diffusion  extracellular to periplasm
   Creatinine [extracellular space] ⇌ Creatinine [periplasm]

33. Cytosine transport via diffusion (extracellular to periplasm)
   Cytosine [extracellular space] ⇌ Cytosine [periplasm]
   MetaNetX MNXR96928

34. Cupper transport via ton system  extracellular
   Copper [extracellular space] + H+ [periplasm] → Copper [periplasm] + H+ [cytosol]
   Genes: oprC [PP_4838] and (exbB [PP_5306] and exbD [PP_5307] and tonB [PP_5308])

35. Copper (Cu+1) transport via diffusion (extracellular to periplasm)
   Cu+ [extracellular space] ⇌ Cu+ [periplasm]
   MetaNetX MNXR96954

36. Cyanide transport via diffusion (extracellular to periplasm)
   Hydrogen cyanide [extracellular space] ⇌ Hydrogen cyanide [periplasm]
   MetaNetX MNXR96957

37. D-cysteine transport via diffusion (extracellular to periplasm)
   D-Cysteine [extracellular space] ⇌ D-Cysteine [periplasm]
   MetaNetX MNXR96997

38. L-cysteine transport via diffusion (extracellular to periplasm)
   L-Cysteine [extracellular space] ⇌ L-Cysteine [periplasm]
   Rhea 29655, 29656; MetaNetX MNXR97029

39. D leucine transport via diffusion  extracellular to periplasm
   D Leucine [extracellular space] ⇌ D Leucine [periplasm]

40. D lysine transport via diffusion  extracellular to periplasm
   D-Lysine [extracellular space] ⇌ D-Lysine [periplasm]
   Genes: oprD [PP_1206]

41. D-methionine transport via diffusion (extracellular to periplasm)
   D-Methionine [extracellular space] ⇌ D-Methionine [periplasm]
   Rhea 34913, 34912; MetaNetX MNXR101473

42. Dimethylglycine transport via diffusion  extracellular to periplasm
   N,N-Dimethylglycine [extracellular space] ⇌ N,N-Dimethylglycine [periplasm]

43. Dimethyl sulfone transport via diffusion  extracellular to periplasm
   Dimethyl sulfone [extracellular space] ⇌ Dimethyl sulfone [periplasm]
   Genes: oprE [PP_0234]

44. L ectoine transport via diffusion  extracellular to periplasm
   L Ectoine [extracellular space] ⇌ L Ectoine [periplasm]

45. Ethanolamine transport via diffusion (extracellular)
   Ethanolamine [extracellular space] ⇌ Ethanolamine [periplasm]
   Rhea 32750, 32749; MetaNetX MNXR97974

46. Ethanesulfonate transport via diffusion (extracellular to periplasm)
   Ethanesulfonate [extracellular space] ⇌ Ethanesulfonate [periplasm]
   Genes: oprE [PP_0234]
   MetaNetX MNXR97978

47. Ethanol transport via diffusion (extracellular to periplasm)
   Ethanol [extracellular space] ⇌ Ethanol [periplasm]
   Rhea 35269, 35267; MetaNetX MNXR97980

48. Formaldehyde transport via diffusion (extracellular to periplasm)
   Formaldehyde [extracellular space] ⇌ Formaldehyde [periplasm]
   MetaNetX MNXR99238

49. Propionate transport via diffusion
   Propionate (n-C3:0) [extracellular space] ⇌ Propionate (n-C3:0) [periplasm]
   MetaNetX MNXR103094

50. Ferric-dicitrate transport via ton system (extracellular)
   Fe(III)dicitrate [extracellular space] + H+ [periplasm] → Fe(III)dicitrate [periplasm] + H+ [cytosol]
   Genes: (fecA [PP_4613] and (exbB [PP_5306] and exbD [PP_5307] and tonB [PP_5308])) or (PP_0867 and (exbB [PP_5306] and exbD [PP_5307] and tonB [PP_5308]))
   MetaNetX MNXR99509

51. Gallate outer membrane porin transport
   Gallic acid [extracellular space] ⇌ Gallic acid [periplasm]
   Genes: gllP [PP_2517]
   MetaNetX MNXR100048

52. Ferulate transport via diffusion  extracellular to periplasm
   Ferulate [extracellular space] ⇌ Ferulate [periplasm]
   MetaNetX MNXR99584

53. Formate transport via diffusion (extracellular to periplasm)
   Formate [extracellular space] ⇌ Formate [periplasm]
   Rhea 29681, 29680; MetaNetX MNXR99620

54. D-fructose transport via diffusion (extracellular to periplasm)
   D-Fructose [extracellular space] ⇌ D-Fructose [periplasm]
   Genes: oprB-I [PP_1019] or oprB-II [PP_1445] or oprB-III [PP_3570]
   MetaNetX MNXR99663

55. Fumarate transport via diffusion (extracellular to periplasm)
   Fumarate [extracellular space] ⇌ Fumarate [periplasm]
   MetaNetX MNXR99715

56. D-galactarte transport via diffusion (extracellular to periplasm)
   D-Galactarate [extracellular space] ⇌ D-Galactarate [periplasm]
   Rhea 28478, 28480; MetaNetX MNXR99963

57. D-galacturonate transport via diffusion (extracellular to periplasm)
   D-Galacturonate [extracellular space] ⇌ D-Galacturonate [periplasm]
   Genes: galP-I [PP_1173]
   MetaNetX MNXR100021

58. D-gluconate transport via diffusion (extracellular to periplasm)
   D-Gluconate [extracellular space] ⇌ D-Gluconate [periplasm]
   Genes: galP-I [PP_1173]
   MetaNetX MNXR100210

59. D-glucarate transport via diffusion (extracellular to periplasm)
   D-Glucarate [extracellular space] ⇌ D-Glucarate [periplasm]
   Rhea 28477, 28476; MetaNetX MNXR100222

60. D-glucuronat transport via diffusion (extracellular to periplasm)
   D-Glucuronate [extracellular space] ⇌ D-Glucuronate [periplasm]
   Genes: galP-I [PP_1173]
   MetaNetX MNXR100235

61. Glucose transport via diffusion (extracellular to periplasm)
   D-Glucose [extracellular space] ⇌ D-Glucose [periplasm]
   Genes: oprB-I [PP_1019] or oprB-II [PP_1445] or oprB-III [PP_3570]
   MetaNetX MNXR100188

62. L-glutamine transport via diffusion (extracellular to periplasm)
   L-Glutamine [extracellular space] ⇌ L-Glutamine [periplasm]
   Genes: opdP [PP_0883]
   MetaNetX MNXR100259

63. Glutarate transport via diffusion  extracellular to periplasm
   Glutarate [extracellular space] ⇌ Glutarate [periplasm]

64. L-glutamate transport via diffusion (extracellular to periplasm)
   L-Glutamate [extracellular space] ⇌ L-Glutamate [periplasm]
   Genes: opdP [PP_0883]
   MetaNetX MNXR100301

65. Glyceraldehyde transport via diffusion (extracellular to periplasm)
   D-Glyceraldehyde [extracellular space] ⇌ D-Glyceraldehyde [periplasm]
   MetaNetX MNXR100311

66. Glycine betaine transport via diffusion (extracellular to periplasm)
   Glycine betaine [extracellular space] ⇌ Glycine betaine [periplasm]
   Rhea 28945, 28944; MetaNetX MNXR100317

67. D-glycerate transport via diffusion (extracellular to periplasm)
   (R)-Glycerate [extracellular space] ⇌ (R)-Glycerate [periplasm]
   MetaNetX MNXR100323

68. Glycolate transport via diffusion (extracellular to periplasm)
   Glycolate [extracellular space] ⇌ Glycolate [periplasm]
   Rhea 29448, 29450; MetaNetX MNXR100333

69. Glycol transport difusion
   Glycol [extracellular space] ⇌ Glycol [periplasm]

70. Glycerol transport via diffusion (extracellular to periplasm)
   Glycerol [extracellular space] ⇌ Glycerol [periplasm]
   Genes: oprB-I [PP_1019] or oprB-II [PP_1445]
   Rhea 29676, 29678; MetaNetX MNXR100343

71. L Glycinylglutamine transport via diffusion  extracellular to periplasm
   L glycinylglutamine [extracellular space] ⇌ L glycinylglutamine [periplasm]
   Genes: opdP [PP_0883]

72. L Histidinylglycine transport via diffusion  extracellular to periplasm
   L glycinylglutamate [extracellular space] ⇌ L glycinylglutamate [periplasm]
   Genes: opdP [PP_0883]

73. L Glycinylglycine transport via diffusion  extracellular to periplasm
   Glycylglycine [extracellular space] ⇌ Glycylglycine [periplasm]
   Genes: opdP [PP_0883]

74. L Glycinylmethionine transport via diffusion  extracellular to periplasm
   L Glycinylmethionine [extracellular space] ⇌ L Glycinylmethionine [periplasm]
   Genes: opdP [PP_0883]

75. L GlyPhe transport via diffusion  extracellular to periplasm
   Glycylphenylalanine [extracellular space] ⇌ Glycylphenylalanine [periplasm]
   Genes: opdP [PP_0883]

76. L Glycinylserine transport via diffusion  extracellular to periplasm
   L glycinylserine [extracellular space] ⇌ L glycinylserine [periplasm]
   Genes: opdP [PP_0883]

77. Glycine transport via diffusion (extracellular to periplasm)
   Glycine [extracellular space] ⇌ Glycine [periplasm]
   Genes: opdP [PP_0883]
   MetaNetX MNXR100371

78. Guanine transport via diffusion (extracellular to periplasm)
   Guanine [extracellular space] ⇌ Guanine [periplasm]
   Genes: PP_4291 or PP_4293
   MetaNetX MNXR100465

79. Guanidinoacetate transport via diffusion  extracellular to periplasm
   Guanidinoacetate [extracellular space] ⇌ Guanidinoacetate [periplasm]

80. Guanidinovaleric acid transport via diffusion  extracellular to periplasm
   Delta Guanidinovaleric acid [extracellular space] ⇌ Delta Guanidinovaleric acid [periplasm]

81. Hydrogen peroxide transport via diffusion (external)
   Hydrogen peroxide [extracellular space] ⇌ Hydrogen peroxide [periplasm]
   Genes: PP_s0001
   MetaNetX MNXR98640

82. H2O transport via diffusion (extracellular to periplasm)
   H2O [extracellular space] ⇌ H2O [periplasm]
   Genes: PP_s0001
   Rhea 29668, 29669; MetaNetX MNXR98641

83. H2s transport via diffusion (extracellular to periplasm)
   Hydrogen sulfide [extracellular space] ⇌ Hydrogen sulfide [periplasm]
   MetaNetX MNXR100494

84. Antimonite transport via diffusion  extracellular to periplasm
   Antimonite [extracellular space] ⇌ Antimonite [periplasm]

85. S 3 Hydroxyacetylthio acid transport diffusion C40  extracellularperiplasm
   3 Hydroxy 4 acetylthiobutanoic acid [periplasm] ⇌ 3 Hydroxy 4 acetylthiobutanoic acid [extracellular space]

86. Homocysteine transport  extracellular
   L-Homocysteine [extracellular space] ⇌ L-Homocysteine [periplasm]

87. Hexadecanoate transport via facilitated irreversible diffusion (extracellular to periplasm)
   Hexadecanoate (n-C16:0) [extracellular space] → Hexadecanoate (n-C16:0) [periplasm]
   Genes: PP_1689
   Rhea 45257, 45256; MetaNetX MNXR99101

88. Hexadecenoate transport via facilitated irreversible diffusion (extracellular to periplasm)
   Hexadecenoate (n-C16:1) [extracellular space] → Hexadecenoate (n-C16:1) [periplasm]
   Genes: PP_1689
   MetaNetX MNXR99102

89. Mercury (Hg+2) transport via diffusion (extracellular to periplasm)
   Mercury charged 2 [extracellular space] ⇌ Mercury charged 2 [periplasm]
   Rhea 32815, 32817; MetaNetX MNXR100625

90. Homogentisate transport via diffusion  extracellular to periplasm
   Homogentisate [extracellular space] ⇌ Homogentisate [periplasm]

91. L Histidinylglycine transport via diffusion  extracellular to periplasm
   L histidinylglycine [extracellular space] ⇌ L histidinylglycine [periplasm]
   Genes: opdP [PP_0883]

92. L Histidinylhistidine transport via diffusion  extracellular to periplasm
   L histidinylhistidine [extracellular space] ⇌ L histidinylhistidine [periplasm]
   Genes: opdP [PP_0883]

93. L-histidine transport via diffusion (extracellular to periplasm)
   L-Histidine [extracellular space] ⇌ L-Histidine [periplasm]
   Genes: opdC [PP_0799]
   MetaNetX MNXR100649

94. L-homoserine transport via diffusion (extracellular to periplasm)
   L-Homoserine [extracellular space] ⇌ L-Homoserine [periplasm]
   MetaNetX MNXR100678

95. Heptanoate transport via diffusion  extracellular to periplasm
   Heptanoate [extracellular space] → Heptanoate [periplasm]
   Genes: PP_1689

96. Hexanoate transport via diffusion (extracellular to periplasm)
   Hexanoate (n-C6:0) [extracellular space] → Hexanoate (n-C6:0) [periplasm]
   Genes: PP_1689
   MetaNetX MNXR100750

97. Hypoxanthine transport via diffusion (extracellular to periplasm)
   Hypoxanthine [extracellular space] ⇌ Hypoxanthine [periplasm]
   MetaNetX MNXR100749

98. Proton transport via diffusion (extracellular to periplasm)
   H+ [extracellular space] ⇌ H+ [periplasm]
   Rhea 34980, 34981; MetaNetX MNXR100765

99. Citrate transport via diffusion extracellular to periplasm
   Isocitrate [extracellular space] ⇌ Isocitrate [periplasm]
   Genes: opdH [PP_1419] or PP_2058
   MetaNetX MNXR100788

100. L-isoleucine transport via diffusion (extracellular to periplasm)
   L-Isoleucine [extracellular space] ⇌ L-Isoleucine [periplasm]
   MetaNetX MNXR100824

101. Indole 3 acetate transport  exterior
   Indole 3 acetate [periplasm] ⇌ Indole 3 acetate [extracellular space]

102. Indole transport via diffusion (extracellular to periplasm)
   Indole [extracellular space] ⇌ Indole [periplasm]
   MetaNetX MNXR100836

103. Inosine transport via diffusion (extracellular to periplasm)
   Inosine [extracellular space] ⇌ Inosine [periplasm]
   Genes: PP_4291 or PP_4293
   MetaNetX MNXR100849

104. Isethionate transport via diffusion (extracellular to periplasm)
   Isethionic acid [extracellular space] ⇌ Isethionic acid [periplasm]
   Genes: oprE [PP_0234]
   MetaNetX MNXR100881

105. Potassium transport via diffusion (extracellular to periplasm)
   Potassium [extracellular space] ⇌ Potassium [periplasm]
   Rhea 29463, 29464; MetaNetX MNXR100950

106. L-alanyl-L-glutamate transport via diffusion (extracellular to periplasm)
   L-alanine-L-glutamate [extracellular space] ⇌ L-alanine-L-glutamate [periplasm]
   Genes: opdP [PP_0883]
   Rhea 35136, 35137; MetaNetX MNXR101005

107. Leucylleucine transport via diffusion  extracellular to periplasm
   Leucylleucine [extracellular space] ⇌ Leucylleucine [periplasm]
   Genes: opdP [PP_0883]

108. L-leucine transport via diffusion (extracellular to periplasm)
   L-Leucine [extracellular space] ⇌ L-Leucine [periplasm]
   MetaNetX MNXR101057

109. Linoleic acid  n C182  transport periplasm
   Linoleic acid (all cis C18:2) n-6 [extracellular space] → Linoleic acid (all cis C18:2) n-6 [periplasm]
   Genes: PP_1689

110. L-lysine transport via diffusion (extracellular to periplasm)
   L-Lysine [extracellular space] ⇌ L-Lysine [periplasm]
   Genes: oprD [PP_1206]
   MetaNetX MNXR101269

111. L-lactate transport via diffusion (extracellular to periplasm)
   L-Lactate [extracellular space] ⇌ L-Lactate [periplasm]
   Rhea 34989, 34988; MetaNetX MNXR100999

112. D-Malate transport via diffusion (extracellular to periplasm)
   D-Malate [extracellular space] ⇌ D-Malate [periplasm]
   MetaNetX MNXR101341

113. Malate transport via diffusion (extracellular to periplasm)
   L-Malate [extracellular space] ⇌ L-Malate [periplasm]
   MetaNetX MNXR101367

114. D-mannose transport via diffusion (extracellular to periplasm)
   D-Mannose [extracellular space] ⇌ D-Mannose [periplasm]
   MetaNetX MNXR101402

115. Cytosine transport in via diffusion
   5-Methylcytosine [extracellular space] ⇌ 5-Methylcytosine [periplasm]

116. Methanol transport via diffusion (extracellular to periplasm)
   Methanol [extracellular space] ⇌ Methanol [periplasm]
   Genes: PP_s0001
   Rhea 34873, 34872; MetaNetX MNXR101464

117. L-methionine transport via diffusion (extracellular to periplasm)
   L-Methionine [extracellular space] ⇌ L-Methionine [periplasm]
   MetaNetX MNXR101493

118. Magnesium (Mg+2) transport via diffusion (extracellular to periplasm)
   Magnesium [extracellular space] ⇌ Magnesium [periplasm]
   Rhea 29827, 29828; MetaNetX MNXR101507

119. S-methyl-L-methionine transport via diffusion (extracellular to periplasm)
   S-Methyl-L-methionine [extracellular space] ⇌ S-Methyl-L-methionine [periplasm]
   MetaNetX MNXR101659

120. Manganese (Mn+2) transport via diffusion (extracellular to periplasm)
   Manganese [extracellular space] ⇌ Manganese [periplasm]
   Rhea 28702, 28699; MetaNetX MNXR101670

121. Molybdate transport via diffusion (extracellular to periplasm)
   Molybdate [extracellular space] ⇌ Molybdate [periplasm]
   Rhea 34909, 34907; MetaNetX MNXR101690

122. Methanesulfonate transport via diffusion (extracellular to periplasm)
   Methanesulfonate [extracellular space] ⇌ Methanesulfonate [periplasm]
   Genes: oprE [PP_0234]
   MetaNetX MNXR101742

123. M xylene  outer membrane porin transport
   M-Xylene [extracellular space] ⇌ M-Xylene [periplasm]
   MetaNetX MNXR101794

124. Nicotinic acid transport via diffusion (extracellular to periplasm)
   Nicotinate [extracellular space] ⇌ Nicotinate [periplasm]
   Genes: nicP-II [PP_3939]
   MetaNetX MNXR101808

125. Sodium transport via diffusion (extracellular to periplasm)
   Sodium [extracellular space] ⇌ Sodium [periplasm]
   Rhea 34963, 34966; MetaNetX MNXR101804

126. Carbamoylputrescine transport via diffusion  extracellular to periplasm
   N-Carbamoylputrescine [extracellular space] ⇌ N-Carbamoylputrescine [periplasm]

127. Ammonia transport via diffusion (extracellular to periplasm)
   Ammonium [extracellular space] ⇌ Ammonium [periplasm]
   Rhea 28749, 28748; MetaNetX MNXR101950

128. Nickel transport via diffusion (extracellular to periplasm)
   Nickel [extracellular space] ⇌ Nickel [periplasm]
   Rhea 29833, 29831; MetaNetX MNXR101958

129. Nitrite transport via diffusion (extracellular to periplasm)
   Nitrite [extracellular space] ⇌ Nitrite [periplasm]
   Rhea 28983, 28986; MetaNetX MNXR101912

130. Nitrate transport via diffusion (extracellular to periplasm)
   Nitrate [extracellular space] ⇌ Nitrate [periplasm]
   Rhea 34924, 34926; MetaNetX MNXR101992

131. Nonanoate transport via diffusion  extracellular to periplasm
   Nonanoate [extracellular space] → Nonanoate [periplasm]
   Genes: PP_1689

132. Nitric oxide transport via diffusion (extracellular to periplasm)
   Nitric oxide [extracellular space] ⇌ Nitric oxide [periplasm]
   MetaNetX MNXR101998

133. Oxygen transport via diffusion (extracellular to periplasm)
   O2 [extracellular space] ⇌ O2 [periplasm]
   Genes: PP_s0001
   MetaNetX MNXR102090

134. Oxaloacetate transport via diffusion extracellular to periplasm, EC 5.3.2.2
   Oxaloacetate [extracellular space] ⇌ Oxaloacetate [periplasm]
   MetaNetX MNXR102100

135. Oxo arginine transport via diffusion  extracellular to periplasm
   2-Oxoarginine [extracellular space] ⇌ 2-Oxoarginine [periplasm]

136. Octadecanoate transport via facilitated irreversible diffusion (extracellular to periplasm)
   Octadecanoate (n-C18:0) [extracellular space] → Octadecanoate (n-C18:0) [periplasm]
   Genes: PP_1689
   Rhea 39807, 39808; MetaNetX MNXR99109

137. Octadecenoate (n-C18:1) transport via facilitated irreversible diffusion (extracellular to periplasm)
   Octadecenoate (n-C18:1) [extracellular space] → Octadecenoate (n-C18:1) [periplasm]
   Genes: PP_1689
   Rhea 33658, 33655; MetaNetX MNXR99110

138. Octanoate transport via diffusion (extracellular to periplasm)
   Octanoate (n-C8:0) [extracellular space] → Octanoate (n-C8:0) [periplasm]
   Genes: PP_1689
   Rhea 29761, 29762; MetaNetX MNXR99126

139. Ornithine transport via diffusion (extracellular to periplasm)
   Ornithine [extracellular space] ⇌ Ornithine [periplasm]
   MetaNetX MNXR102223

140. Orotate transport via diffusion (extracellular to periplasm)
   Orotate [extracellular space] ⇌ Orotate [periplasm]
   MetaNetX MNXR102230

141. Oxalate:Formate antiporter (extracellular to periplasm)
   Oxalate [extracellular space] ⇌ Oxalate [periplasm]
   MetaNetX MNXR102238

142. O xylene  outer membrane porin transport
   O methyltoluene [extracellular space] ⇌ O methyltoluene [periplasm]

143. Phenethylacetaldehyde transport via diffusion (extracellular to periplasm)
   Phenylacetaldehyde [extracellular space] ⇌ Phenylacetaldehyde [periplasm]
   MetaNetX MNXR102312

144. Phenylacetic acid transport via outer membrane porin
   Phenylacetic acid [extracellular space] ⇌ Phenylacetic acid [periplasm]
   Genes: phaK [PP_3271]
   MetaNetX MNXR102320

145. Lead   Pb2  transport via diffusion  extracellular to periplasm
   Pb2 [extracellular space] ⇌ Pb2 [periplasm]

146. Phenylethanol transport difusion
   Phenylethyl alcohol [extracellular space] ⇌ Phenylethyl alcohol [periplasm]

147. Phenethylamine transport via diffusion (extracellular to periplasm)
   Phenethylamine [extracellular space] ⇌ Phenethylamine [periplasm]
   Rhea 29745, 29744; MetaNetX MNXR102462

148. Pentasulfonate transport via diffusion  extracellular to periplasm
   Pentanesulfonate [extracellular space] ⇌ Pentanesulfonate [periplasm]
   Genes: oprE [PP_0234]
   MetaNetX MNXR102485

149. 1  Phenyldecanoic acid transport via diffusion  extracellular to periplasm
   10 Phenyldecanoic acid [extracellular space] → 10 Phenyldecanoic acid [periplasm]
   Genes: PP_1689